CMP-3-deoxy-D-manno-octulosonate biosynthesis in Neisseria meningitidis serogroup B (strain ATCC BAA-335 / MC58)

Class: Nucleotide-sugar biosynthesis

Sub-pathway: CMP-3-deoxy-D-manno-octulosonate from 3-deoxy-D-manno-octulosonate and CTP
Step 1 of 1: 3-deoxy-manno-octulosonate cytidylyltransferase, gene kdsB (NMB0675), UniProt Q9K0D6, EC 2.7.7.38
  3-deoxy-alpha-D-manno-oct-2-ulosonate + CTP = CMP-3-deoxy-beta-D-manno-octulosonate + diphosphate [RHEA:23448]
  Location: Cytoplasm
  Function: Activates KDO (a required 8-carbon sugar) for incorporation into bacterial lipopolysaccharide in Gram-negative bacteria.
  Evidence for the pathway: by sequence model
